Organism: Homo sapiens

Steps (the source gives no order):

(1) SARS-CoV-1 SUMO1-K62-p-S177-N dimer binds to UBE2I
As well as getting SUMOylated by SUMO-conjugating enzyme UBC9 (UBE2I), SARS-CoV-1 nucleocapsid protein (N) binds the catalytic domain of UBE2I. Through the abundance of N in infected cells, this binding may directly regulate the activity of UBE2I, affecting downstream signaling factors involved in the cell cycle, in addition to its function in the process of sumoylation (Fan et al, 2006).
Inputs: SUMO1-K62-p-S177-N dimer + UBE2I
Outputs: UBE2I:SUMO1-K62-p-S177-Ncap dimer
Takes place in: cytosol
Where:
  SUMO1-K62-p-S177-N dimer = complex of 2 SUMO1-K62-ADPr-p-S177-N
  SUMO1-K62-ADPr-p-S177-N: with O-phospho-L-serine at 177, sumoylated lysine at 62, adenosine diphosphoribosyl (ADP-ribosyl) modified residue
  UBE2I:SUMO1-K62-p-S177-Ncap dimer = complex of SUMO1-K62-p-S177-N dimer, UBE2I
PMID: 16998888
Follows, from another pathway: Dimerisation of nucleoprotein

(2) SARS-CoV-1 SUMO1-K62-p-S177-N dimer binds to 14-3-3 proteins
SARS-CoV-1 nucleoprotein (N) was found to coimmunoprecipitate with proteins binding to a 14-3-3 β antibody that recognized all the 14-3-3 isoforms. The binding was significantly reduced in the presence of kinase inhibitors, indicating that phosphorylation of N is necessary. Binding to 14-3-3 retains N in the cytosol (Surjit et al, 2005).
Inputs: SUMO1-K62-p-S177-N dimer + 14-3-3 dimer
Outputs: 14-3-3 dimer:SUMO1-K62-p-S177-Ncap dimer
Takes place in: cytosol
Where:
  14-3-3 dimer = any of YWHAH dimer, YWHAG dimer, SFN dimer, YWHAQ dimer, YWHAZ dimer, YWHAB dimer, YWHAE dimer
  YWHAH dimer = complex of 2 YWHAH
  YWHAG dimer = complex of 2 YWHAG
  SFN dimer = complex of 2 SFN
  YWHAQ dimer = complex of 2 YWHAQ
  YWHAZ dimer = complex of 2 YWHAZ
  YWHAB dimer = complex of 2 YWHAB
  YWHAE dimer = complex of 2 YWHAE
  14-3-3 dimer:SUMO1-K62-p-S177-Ncap dimer = complex of SUMO1-K62-p-S177-N dimer, 14-3-3 dimer
PMID: 16103198
Follows, from another pathway: Dimerisation of nucleoprotein

(3) SARS-CoV-1 3a tetramer binds to CAV1
SARS-CoV-1 viroporin 3a is a membrane protein that translocates to the plasma membrane and, via shedding, to other cells. It forms a homotetrameric inward-rectifying potassium ion channel. While located in the ERGIC or Golgi apparatus it binds to the regulator and scaffolding protein caveolin-1 (CAV1). Through its interaction with CAV1, the 3a protein may regulate virus uptake, as well as the trafficking of structural proteins (Padhan et al. 2007).
Inputs: O-glycosyl 3a tetramer [endoplasmic reticulum-Golgi intermediate compartment membrane] + CAV1 [Golgi membrane]
Outputs: CAV1:O-glycosyl 3a tetramer [endoplasmic reticulum-Golgi intermediate compartment]
Where:
  O-glycosyl 3a tetramer = complex of 4 O-glycosyl 3a
  O-glycosyl 3a: with O-glycosyl-L-threonine
  CAV1:O-glycosyl 3a tetramer = complex of O-glycosyl 3a tetramer, CAV1
PMID: 17947532
Follows, from another pathway: Protein 3a forms a homotetramer

(4) SARS-CoV-1 SUMO1-K62-p-S177-N dimer binds to PSMC6
SARS-CoV-1 nucleocapsid protein interacts with proteasome subunit p42 (PSMC6). Proteasomes play a central role in the degradation of short-lived and regulatory host proteins. They are also capable of degrading exogenous proteins like viral peptides (Wang et al, 2010).
Inputs: SUMO1-K62-p-S177-N dimer + PSMC6
Outputs: PSMC6:SUMO1-K62-p-S177-Ncap dimer
Takes place in: cytosol
Where:
  PSMC6:SUMO1-K62-p-S177-Ncap dimer = complex of PSMC6, SUMO1-K62-p-S177-N dimer
PMID: 20478047
Follows, from another pathway: Dimerisation of nucleoprotein

(5) SARS-CoV-1 M binds to PDPK1
SARS-CoV-1 M-protein induces apoptosis through caspase 8 and caspase 9 activation by down-regulating the PKB/Akt survival signalling cascade. Mechanistically M, probably located in the plasma membrane (Tseng et al, 2010), binds to 3-phosphoinositide-dependent protein kinase 1 (PDPK1), inhibiting its phosphorylation activity on the PH domain, preferentially perturbing the activity of any PDK1 downstream substrate whose phosphorylation is mediated through this domain. This mainly affects PKB/Akt activation, which is down-regulated (Chan et al, 2007; Tsoi et al, 2014).
Inputs: M(1-221) + PDPK1
Outputs: PDPK1:M
Takes place in: plasma membrane
Where:
  PDPK1:M = complex of M(1-221), PDPK1
PMID: 25271362, 20154085, 17306213

(6) SARS-CoV-1 N binds SMAD3 and EP300 at the SERPINE1 gene promoter
Severe acute respiratory syndrome associated coronavirus type 1 (SARS-CoV-1) nucleoprotein (N) is mostly cytoplasmic but can localize to the nucleus (Timani KA et al. 2005; You J et al. 2005). In the nucleus, SARS-CoV-1 N protein potentiates transforming growth factor-beta (TGF-β)-induced SMAD-mediated expression of plasminogen activator inhibitor-1 (PAI-1, encoded by the SERPINE1 gene) (Zhao X et al. 2008). Under normal conditions, the plasma level of SERPINE1 is relatively low. The expression of SERPINE1 is regulated by the activated SMAD complex (SMAD3:SMAD4) (Dennler S et al. 1998; Stroschein SL et al. 1999) that binds to the promoter of the SERPINE1 gene together with the transcription factor SP1 (shown in mouse cells, Yuan H et al. 2013) and the histone acetyltransferase EP300 (p300) (Zhao X et al. 2008).
Upon SARS-CoV-1 infection, viral N associates with SMAD3 in human peripheral lung epithelial (HPL1) cells (Zhao X et al. 2008). The N binding to SMAD3 enhanced SMAD3:EP300 complex formation in human HEK293T cells. Chromatin immunoprecipitation (ChIP) assay showed the association of N and the SERPINE1 promoter in HPL1 cells that stably expressed N protein (Zhao X et al. 2008). The interaction between SARS-CoV-1 N and SMAD3 also prevented SMAD3 from complexing with SMAD4 (Zhao X et al. 2008).
Increased levels of active SERPINE1 may lead to coagulation dysfunctions which have been associated with an increased risk of ischemic cardiovascular events and tissue fibrosis (Ha H et al. 2009; ).
Inputs: SP1 [nucleoplasm] + p-2S-SMAD3:p-2S-SMAD3:SMAD4 [nucleoplasm] + SUMO-p-N dimer [nucleolus] + SERPINE1 gene [nucleoplasm] + EP300 [nucleoplasm]
Outputs: SARS-CoV-1 N:p-2S-SMAD3:SP1:EP300:SERPINE1 gene [nucleoplasm] + SMAD4 [nucleoplasm]
Where:
  p-2S-SMAD3:p-2S-SMAD3:SMAD4 = complex of SMAD4, 2 p-2S-SMAD3
  p-2S-SMAD3: with O-phospho-L-serine at 423, O-phospho-L-serine at 425
  SUMO-p-N dimer = complex of 2 SUMO1-K62-ADPr-p-S177-N
  SARS-CoV-1 N:p-2S-SMAD3:SP1:EP300:SERPINE1 gene = complex of SERPINE1 gene, SARS-CoV-1 N:p-2S-SMAD3:SP1:EP300
  SARS-CoV-1 N:p-2S-SMAD3:SP1:EP300 = complex of SP1, SUMO-p-N dimer, 2 p-2S-SMAD3, EP300
PMID: 9606191, 16298975, 19322185, 10092624, 23235480, 15992957, 18055455
Follows, from another pathway: Nucleoprotein translocates to the nucleolus

(7) SARS-CoV-1 SUMO1-K62-p-S177-N dimer binds to SMAD3
Transforming growth factor-β (TGF-beta) is a well characterized cytokine and controls a variety of biological processes, it plays a pivotal role in pulmonary fibrosis. SARS-CoV-1 nucleocapsid protein (N) associates with SMAD3 and promotes SMAD3-EP300 complex formation while it interferes with the complex formation between SMAD3 and SMAD4. By this mechanism N modulates TGF-beta signaling to block apoptosis of SARS-CoV-infected host cells and meanwhile promote tissue fibrosis (Zhao et al, 2008). Elevated PAI-1 levels, pulmonary fibrosis, and key components of the TGF-beta signaling pathway are also implicated in COVID-19 (Whyte et al, 2020; Wei et al, 2020).
Inputs: SUMO1-K62-p-S177-N dimer + SMAD3
Outputs: SMAD3:SUMO1-K62-p-S177-Ncap dimer
Takes place in: cytosol
Where:
  SMAD3:SUMO1-K62-p-S177-Ncap dimer = complex of SUMO1-K62-p-S177-N dimer, SMAD3
PMID: 33147444, 32329246, 18055455
Follows, from another pathway: Dimerisation of nucleoprotein

Participating genes (16): CAV1, EP300, PDPK1, PSMC6, SERPINE1, SFN, SMAD3, SMAD4, SP1, UBE2I, YWHAB, YWHAE, YWHAG, YWHAH, YWHAQ, YWHAZ
Severe acute respiratory syndrome-related coronavirus genes: 3a, M, N

These steps make up the pathway: SARS-CoV-1 targets host intracellular signalling and regulatory pathways
Reactome R-HSA-9735871

Part of: SARS-CoV-1-host interactions

Severe acute respiratory syndrome coronavirus type 1 (SARS‑CoV‑1) encodes several proteins that modulate host intracellular signaling and regulatory pathways. Among them are nucleocapsid N, membrane M and 3a proteins that directly bind to host targets associated with SARS‑CoV‑1 infection and cytokine production. This Reactome module describes several such binding events and their consequences. First, SARS‑CoV‑1 M binds to 3‑phosphoinositide‑dependent protein kinase 1 (PDPK1) to inhibit PKB/Akt activation (Chan et al. 2007; Tsoi et al. 2014). Second, SARS‑CoV‑1 N binds to SMAD3 to alter transforming growth factor‑β (TGF‑β) signaling (Zhao et al. 2008). This interaction prevents SMAD3 from complexing with SMAD4, thereby blocking TGF-β-sensitized apoptosis. The association of N with SMAD3 also enhances the TGF-β-induced expression of PAI-1 (SERPINE1) promoting tissue fibrosis (Zhao et al. 2008). Third, N protein binding to proteasome subunit p42 (PSMC6) modulates proteasome‑regulated degradation of proteins (Wang et al. 2010). Fourth, SARS‑CoV‑1 N binds SUMO-conjugating enzyme UBC9 (UBE2I) to regulate the activity of UBE2I, affecting downstream signaling factors involved in the cell cycle, in addition to its function in the process of sumoylation (Fan et al. 2006). Finally, binding of viral 3a to the regulator and scaffolding protein caveolin‑1 (CAV1) may regulate virus uptake as well as the trafficking of viral structural proteins (Padhan et al. 2007).
PMID: 25271362, 20478047, 17306213, 17947532, 16998888, 18055455